SynGO synapse annotation of Ina
Organism: Rattus norvegicus
Type: Gene Ontology causal activity model
Rationale: Alpha-internexin is found in PSD fractions prepared from the rat forebrain but also cerebral cortex, hippocampus and cerebellum. The protein is present different subcellular compartments but enriched in the PSD fraction. No immunoreactivity was found in the soluble fraction. Moreover, alpha-internexin is also found in the neurofilament enriched fraction together with together with other neurofilament subunits, which suggests its tight association with neurofilaments. Electro microscopy analysis of samples immunostained with the antibody and visualized with diaminobenzidine revealed alpha-internexin immunoreactiviy in dendrites, spines and PSD were strongly immunoreactive. Importantly, these samples were not post stained with uranyl acetate to prevent unspecificity in the electron density labeling. Not all PSDs were immunoreactive. Presynaptic terminals were not labelled. Authors suggest based in the EM data and the high enrichment in the PSD fractions that alpha-internexin is a PSD constituent in vivo that may help in the organization of the PSD and mention, based on unpublished observations, that plectin, a cross-linker of intermediate filaments is present in the PSD fraction. 13/6/2017 Pim - Authors speculate that intermediate filament localization to the PSD might represent a early developmental state in the formation of a postsynaptic specialization.. Experimental description: M&M: Male Wistar rats 4 weeks old were examined immunohistochemically at both the light and electron microscopic levels. Subcellular fractions of the brain were obtained from Wistar rats

Annotated activities:
1. activity of Ina [PMID 9310396]
   occurs in: postsynaptic density, intracellular component (part of glutamatergic synapse (part of brain)) [PMID 9310396]

2. activity of Ina [PMID 9310396]
   occurs in: postsynaptic density, intracellular component (part of glutamatergic synapse (part of cerebral cortex)) [PMID 9310396]

Gene products: Ina